A lipid-related gene of Rattus norvegicus (LIPID MAPS Proteome Database).

EC Number: 2.7.7.15
Summary: catalyzes rate-limiting synthesis of phosphotidylcholine; plays a key role in cell membrane synthesis and in supply of lipid second messenger [RGD, Feb 2006]
Catalytic Activity: CTP + phosphocholine = diphosphate + CDP- choline. {ECO:0000269 PubMed:12718547, ECO:0000269 PubMed:19783652}.
Enzyme Regulation: By phosphorylation.
Function: Controls phosphatidylcholine synthesis.
Pathway: Phospholipid metabolism; phosphatidylcholine biosynthesis; phosphatidylcholine from phosphocholine: step 1/2.
Ptm: Monoubiquitinated by the SCF(FBXL2) complex, leading to proteasomal degradation
Ptm: The N-terminus is blocked.
Ptm: The serine residues of the C-terminus are phosphorylated. The inactive soluble form is stabilized by phosphorylation, the active membrane bound form is promoted by anionic lipids or diacylglycerol, and is stabilized by dephosphorylation
Similarity: Belongs to the cytidylyltransferase family
Subcellular Location: Cytoplasm, cytosol {ECO:0000269 PubMed:639816}. Membrane ; Peripheral membrane protein . Note=It can interconvert between an inactive cytosolic form and an active membrane-bound form.
Subunit: Homodimer
KEGG pathways: Glycerophospholipid metabolism; Metabolic pathways; Phosphatidylcholine (PC) biosynthesis, choline => PC
Reactome pathways: Glycerophospholipid biosynthesis; Metabolism; Metabolism of lipids and lipoproteins; Phospholipid metabolism; Synthesis of PC
GO function: choline-phosphate cytidylyltransferase activity (IDA); lipid binding (IMP); protein homodimerization activity (IPI)
GO process: CDP-choline pathway (IDA); phosphatidylcholine biosynthetic process (TAS)
GO component: endoplasmic reticulum membrane (IEA); extrinsic component of membrane (NAS); glycogen granule (IEA)
Domains: Cytidyltransferase-like domain; Rossmann-like alpha/beta/alpha sandwich fold

This is Pcyt1a, phosphate cytidylyltransferase 1, choline, alpha (Rattus norvegicus).